Organism: Homo sapiens

Complexes listed under this subunit:
1. HT_SC_Cluster156: HSPA4L, CLTB, [this subunit], CLTCL1, CLTC, HSPH1 [Compleat]
2. HT_SC_Cluster172: HSPA4L, [this subunit], RABEPK, HSPH1, KLHDC3, BACE2 [Compleat]
3. HSP70-BAG5-PARK2 complex: PRKN, HSPA1A, [this subunit], BAG5 [CORUM; PMID 15603737]
4. BCOR: [this subunit], SKP1, RING1, BCOR, RYBP, KDM2B, RNF2, PCGF1 [Compleat; PMID 16943429]
5. PRC1L4: PRMT5, E2F6, [this subunit], ERH, RING1, CBX3, L3MBTL2, RNF2, PCGF6 [Compleat; PMID 21596310]
6. TRF2.RAP1: XRCC6, XRCC5, [this subunit], MRE11, TERF2, RAD50, TINF2, TERF2IP [Compleat; PMID 15383534]
7. hPRC-H: CBX4, [this subunit], BMI1, PHC1, RING1, SMC1A, PHC2, PHC3, RNF2, CBX8 [Compleat; PMID 12167701]
8. L2DTL: PCNA, [this subunit], COPS2, GPS1, DDB1, COPS6, COPS5, COPS4, DTL, COPS3 [Compleat; PMID 16861906]
9. TLE1 corepressor complex (MASH1 promoter-corepressor complex): NPM1, PARP1, NUCLEOLIN, [this subunit], TOP2B, TLE1, NONO, RAD50 [CORUM, Compleat; PMID 15607978]
10. MLL1-WDR5: TAF4, E2F6, TAF1, [this subunit], TAF6, HCFC1, MAX, WDR5, KMT2A, RBBP5, TAF7, TAF9, INO80C, KANSL1, MGA, BACC1, PELP1, PRPF31, MCRS1, RNF2, PHF20, SENP3, KAT8, CHD8, TEX10, ASH2L, RUVBL2, RUVBL1, LAS1L [Compleat; PMID 15960975]
11. MLL1-WDR5 complex: TAF4, MGAM, E2F6, TAF1, [this subunit], TAF6, HCFC1, WDR5, KMT2A, RBBP5, TAF7, TAF9, INO80C, KANSL1, BACC1, PELP1, PRPF31, MCRS1, RNF2, PHF20, SENP3, KAT8, CHD8, TEX10, ASH2L, RUVBL1, LAS1L [CORUM, Compleat; PMID 15960975]
12. HT_DM_Cluster1: FABP12, ENO4, FABP7, CALU, AKR1B10, WDR1, HSPA4L, PMP2, FABP3, ENO1, ENO2, RBP1, ANXA4, ACR, LAMP1, PCNA, FABP2, LAMP2, TPT1, LCP1, PLS3, ENO3, AKR1A1, FABP4, AKR1B1, EZR, AKR1C4, ANXA7, PPIB, ME2, MSN, FKBP2, ANXA13, CALR, CRABP2, TKT, CRABP1, MARCKS, STIP1, CD68, [this subunit], RDX, GPX4, ECI1, AKR1C3, ACAA2, PPIC, ME1, MARCKSL1, HINT1, RBP2, ANXA11, TKTL1, AKR1D1, PGD, AKR1C2, HSPE1, EIF5A, GSTO1, RBP5, FABP5, GLO1, AKR1C1, SSRP1, FABP9, PLS1, RCN1, MAPRE2, MAPRE1, ME3, ANXA8L1, EIF5AL1, SND1, TMPRSS12, PFN4, GPX8, EDARADD, HSPH1, RCN3, AKR1E2, CNDP1, CNDP2, CALR3, RBP7, GPX7, HSD17B10, HINT2, EIF5A2, TKTL2, GSTO2, JPT2, CACYBP, PNO1, JPT1, MAPRE3, LAMP3 [Compleat; PMID 22036573]

Subunit: HSPA4